Curated chemical-gene interactions, Comparative Toxicogenomics Database
Organism: Bos taurus

Effects on cell and tissue processes:
- [Vitamin B 12 affects amino acid biosynthetic process] which results in decreased abundance of the compound, in Plasma (PMID 17582128)

Compound: Leucine (MeSH D007930)
